# insecticidal toxin complex protein TccC
KEGG ortholog K11021
Symbol: tccC

[Functional classification]
- KEGG Orthology (KO) > Brite Hierarchies > Protein families: signaling and cellular processes > Bacterial toxins
- Bacterial toxins > Type III toxins: Intracellular toxins > Others > TccC-type insecticidal toxin

[References]
- Waterfield NR et al. The tc genes of Photorhabdus: a growing family. Trends Microbiol 9:185-91 (2001) PMID:11286884
